Set: WILSON_SOME-MUTANTS-COMPARISON_DIFF
Species: Arabidopsis thaliana
Database: PlantGSEA
Description: Non-redundant genes found to be differentially expressed in more than one mutant comparison (Table2 PubmedID:15908439)
Collection: Literature

Genes (37):
ABCC3 ALDH10A8 AMY1 ARGAH2 AT1G19530 AT1G75280 AT2G18193 AT2G33830 AT2G34655 AT2G43590 AT3G13590 AT3G15450 AT4G33720 AT5G03545 AZI1 BAM5 BGLU18 CSLG2 DYL1 EARLI1 EMB3127 ERF14 FLC HESO1 J8
LCR67 PAL1 PDF1.2 PDF1.3 PNP-A PR1 RNS1 SEP1 SPX1 STP1 VSP1 VSP2
